Text mining of the figure suggests these Homo sapiens genes: CBS, NHS, TAF4, SP1

Caption: Cystathionine γ-lyase (CSE), the biosynthetic enzyme for cysteine is depleted in Huntington's disease (HD) at the transcriptional level. (A) CSE is a key enzyme in the reverse transsulfuration pathway which generates cysteine from its precursor, cystathionine. Cystathionine is synthesized by cystathionine β-synthase (CBS) by condensing homocysteine derived from dietary methionine with serine. Both CSE and CBS generate the major gasotransmitter hydrogen sulfide (H2S) from cysteine as well as homocysteine. In addition, cysteine serves as a building block for biosynthesis of the antioxidant glutathione. (B) Under normal conditions, CSE transcription is regulated by the transcription factor specificity protein 1 (SP1) in conjunction with associated coactivators such as TATA box binding protein (TBP), TBP-associated factor 4 (TAF4), subunits of the general transcription factor, transcription factor II D (TFIID). In HD, mutant huntingtin (mHtt)sequesters SP1 leading to a diminished expression of CSE, which results in lowered cysteine levels, elevated oxidative stress and neurodegeneration.
Paper: Neurodegeneration in Huntington's disease involves loss of cystathionine γ-lyase. Bindu D Paul, et al. Cell Cycle. 2014 Aug 15;13(16):2491-2493. PMC4614824, F1
Pathway figure: Cystathionine Gamma-lyase (CSE), the biosynthetic enzyme for cysteine is depleted in Huntington's disease (HD) at the transcriptional level
